Pathway signalling network generated from the 1000 most differentially methylated genes
Global gene methylation profiling of common warts caused by human papillomaviruses infection. Mansour A. Alghamdi, et al. Saudi J Biol Sci. 2021 Jan;28(1):612-622. PMC7783806, F8

Pathway signalling network generated from the 1000 most differentially methylated genes. Five genes (STAT5A, RARA, MEF2D, MAP3K8, and THRA) were found to have a minimum of 9 direct connectivities each.

Automatic matches of the figure's words to Homo sapiens gene names (unchecked): AREG, PMCH, GPHA2, IL11, FZD3, EPHB3, EPHB1, TRIP11, GHR, LRP5, THRA, EGFR, FLT3, FZD10, TSHR, TNFRSF1A, ERBB2, DUSP7, EFNB1, IL11RA, MCHR1, MAPK14, SRC, ROCK2, CBFA2T3, GJB2, KRT14, DUSP8, TRADD, PRKD1, LTB4R, DNM2, ZNF652, CBX5, TP53BP2, MAPK10, CSNK2A2, GRK6, PLK1, PTPN2, MAP3K8, PTEN, MAP2K4, PRKACA, BCR, LASP1, MYOG, PRKCB, MAPK3, IDH2, PRKG1, CCNK, PTPRG, HDAC4, SIRT3, NME2, MAPK7, PTPN1, CDK13, ASXL1, CTBP1, KCNN4, RARB, RARG, RXRB, NCOA1, EP300, NFKB1, NCOR2, NCOA2, NFATC2, FOXP3, SNAI1, RXRA, RARA, POU1F1, BHLHE41, EGR1, PITX1
